Organism: Homo sapiens
Source: DisGeNet, disease

Members (5):
- IGHG1, IGHG2, IGKC, IL1RN, TARS1

Category: Myositis, Proliferative